trans-Crocetin (beta-D-glucosyl) (beta-D-gentibiosyl) ester
KEGG compound C17513
Also called: beta-D-Gentiobiosyl beta-D-glucosyl crocetin

[Properties]
- Formula: C38H54O19
- Exact mass: 814.3259
- Mol weight: 814.82

[Reactions]
- UDP-glucose + beta-D-Gentiobiosyl crocetin <=> UDP + trans-Crocetin (beta-D-glucosyl) (beta-D-gentibiosyl) ester (R09759, EC 2.4.1.271)
- UDP-glucose + Bis(beta-D-glucosyl) crocetin <=> UDP + trans-Crocetin (beta-D-glucosyl) (beta-D-gentibiosyl) ester (R10989, EC 2.4.1.330)
- UDP-glucose + trans-Crocetin (beta-D-glucosyl) (beta-D-gentibiosyl) ester <=> UDP + Crocin (R10990, EC 2.4.1.330)

[Pathways]
- Biosynthesis of various plant secondary metabolites (map00999)
- Metabolic pathways (map01100)
- Biosynthesis of secondary metabolites (map01110)

[Modules]
- Crocin biosynthesis, crocetin => crocin (M00900)

[Classification]
- Phytochemical compounds > Terpenoids > Carotenoids and apocarotenoids > Apocarotenoids

[Cross-references]
- PubChem: 96023858
- ChEBI: 62771
- KNApSAcK: C00045803
- NIKKAJI: J40.299K
